Text mining of the figure suggests these Homo sapiens genes: TAM, CCR2, CCL2, MMP9, ZEB1, POLI, EGFR
Text mining of the figure suggests these Mus musculus genes: Eo, Ccr2, Ccl2, Pol1, Mmp9, Poli, Egfr

Caption: The tumor microenvironment (TME) contributes to resistance via EMT. Increased levels of TSP-1 (the activator of TGF-β1) secreted by mesenchymal tumor cells on the one hand facilitates the further activation of the TGF-β signaling pathway, contributing to a positive feedback effect on EMT; on the other hand, it promotes the generation of Foxp3+ Tregs from naive CD4+ CD25− T cells that antagonizes the activity of cytotoxic T cells, together with the induction of impaired DCs and inhibition of NK cells within the TME, thus ultimately resulting in immunotherapy, and even chemotherapy resistance. Tumors arising from the mesenchymal cells express a higher level of PD-L1 and lower level of MHC-I, together with more Tregs within TME in comparison with those formed by the epithelial cells, supporting the immunosuppressive role of EMT programs, which at least in part contributes to the resistance to cancer therapies. The TAMs, known as the most plentiful immune-related stromal components in TME, have been shown to infiltrate mainly at the invasive fronts of tumors. CCL2, synthesized by cancer cells, triggers the recruitment of circulating monocytes with the expression of CCR2 into tumors with the subsequent acquisition of a TAM phenotype. ZEB1-expressing macrophages promote their own polarization toward a stronger protumor phenotype; and meanwhile, upregulate the expression of CCL2 and CD74 in cancer cells through an increased release of MMP9, resulting in a mesenchymal/stem-like state. This forms a CCR2-MMP9-CCL2+ feedback loop between TAMs and the cancer cells. TSP-1 thrombospondin-1, PD-L1 programmed cell death-ligand 1, Tregs regulatory T cells, DCs dendritic cells, MHC-I the class-I major histocompatibility complex, TAMs tumor-associated macrophages, CAFs cancer-associated fibroblasts
Paper: Emerging role of tumor cell plasticity in modifying therapeutic response. Siyuan Qin, et al. Signal Transduct Target Ther. 2020;5:228. PMC7541492, F2
Pathway figure: Tumor microenvironment (TME) contributes to resistance via EMT
